Molybdopterin biosynthesis in Desulforamulus reducens (strain ATCC BAA-1160 / DSM 100696 / MI-1) (Desulfotomaculum reducens)

Class: Cofactor biosynthesis

Member: GTP 3',8-cyclase, gene moaA (Dred_2268), UniProt A4J6S5, EC 4.1.99.22
  GTP + AH2 + S-adenosyl-L-methionine = (8S)-3',8-cyclo-7,8-dihydroguanosine 5'-triphosphate + 5'-deoxyadenosine + L-methionine + A + H(+) [RHEA:49576]
  Cofactors: [4Fe-4S] cluster
  Evidence for the pathway: by sequence model
Member: Cyclic pyranopterin monophosphate synthase, gene moaC (Dred_2267), UniProt A4J6S4, EC 4.6.1.17
  (8S)-3',8-cyclo-7,8-dihydroguanosine 5'-triphosphate = cyclic pyranopterin phosphate + diphosphate [RHEA:49580]
  Evidence for the pathway: by sequence model
